TRPV6 (transient receptor potential cation channel, subfamily V, member 6)
Signalling relations curated in SPIKE. Organism: Homo sapiens.

- Interacts with: PTPN1 [PMID 15894168]; MDFI (IP) [PMID 16189514, 16713569]; S100A10 (IP) [PMID 16189514]; CALB1 [PMID 16763551]